morphine-3-glucuronide
Rattus norvegicus, Comparative Toxicogenomics Database, MeSH C018108

Morphine-3-glucuronide results in increased expression of mRNA:
- Itgam, Tlr4 (PMID 19833175)

Morphine-3-glucuronide results in increased expression of protein:
- Il1b (PMID 19833175)

Effects on cell and tissue processes:
- morphine-3-glucuronide results in decreased inhibitory postsynaptic potential, in Substantia Gelatinosa, Neurons (PMID 12130717)
